Organism: Blastomyces gilchristii SLH14081
EC: 3.4.11.9
Specific function: Catalyzes the removal of a penultimate prolyl residue from the N-termini of peptides.
Domains: Peptidase_M24 (PF00557), Creatinase_N (PF01321), Peptidase_M24_C (PF16188)

Associated metabolites:
Prolyl; Tripeptide

Gene Ontology:
Molecular function: metalloaminopeptidase activity; metal ion binding

References:
PMID 26439490

Protein: Probable Xaa-Pro aminopeptidase P (gene AMPP, UniProt C5K105, HMDBP14096); also called AMPP, Aminopeptidase P, Aminoacylproline aminopeptidase, Prolidase